A pathway in Bos taurus.

How the pathway is wired:
- CD79A -> (GRB2, SHC1, SOS1)
- (GRB2, SHC1, SOS1) -> VAV1 {P}
- (GRB2, SHC1, SOS1) -> PTPN11 {P}
- (GRB2, SHC1, SOS1) -> HRAS {GTP} (dashed line)
- VAV1 {P} -> RAC1 (dashed line)
- PTPN11 {P} -> GAB2 {P}
- PTPN11 {P} -> GAB1 {P} (B cell receptor activation induces tyrosine phosphorylation of Gab1 and its interaction with PTPN11 in Ramos B cells.)
- GAB2 {P} -> (PIK3R1 {P}, PIK3R2 {P}, PIK3CG {P}) (upon BCR ligation GAB2,p85 subunit of PI3K and SHP2 form a complex in murine 38c13 cells.)
- GAB1 {P} -> (PIK3R1 {P}, PIK3R2 {P}, PIK3CG {P}) (B cell receptor activation induces tyrosine phosphorylation of Gab1 and its interaction with p85 subunits of PI3-kinase via its SH2 domain in Ramos B cells.)
- GAB1 {P} -> MAPK4 (phosphorylated MAPK4 binds to Gab1 in BCR stimulated mature B cells.)
- HRAS {GTP} -> BRAF {P}
- CR2 -> CD19 {P} (B cell receptor activation leads to the interaction of extracellular part of CD19 with CR2 in Daudi B cells.)
- CD19 {P} -> CD81 (B cell receptor activation leads to the interaction of extracellular part of CD19 with CD81 in Daudi B cells.)
- CD19 {P} -> GRB2 + PLCG2
- CD22 -> INPP5D + SHC1
- LCK {P} -> SYK {P}
- SYK {P} -> HCLS1 (BCR stimulation induced SYK mediated HCLS1 tyrosine phosphorylation in WEHI-231 cells.)
- SYK {P} -> SYK {P}
- SYK {P} -> (GRB2, SHC1, SOS1) + GRB2 + CAMK2A + VAV1 + NU + CY + SH3BP2 + LAT2 + FYN {P} + BLK {P} + LCK {P} + Deubiquitination + Ubiquitination + Sumoylation + Transport + Dephosphorylation + Acetylation + Phosphorylation + Deacetylation + Desumoylation + Methylation + Inhibition + Protein-protein interaction + PM (promoted by SYK {P}, LYN; this step inhibits Inhibition; this step -> Positive regulation of gene expression (transcription/translation); this step -> Positive regulation of gene expression (transcription/translation); Upon stimulation of BCR, SYK phosphorylates SHC1 at the Tyr349, Tyr427 site in Bal-17 B cells.)
- SYK {P} -> VAV1 {P}
- SYK {P} -> BLNK {P} + BTK (Upon BCR stimulation, SYK phosphorylates BLNK at the Tyr72, Tyr84, Tyr96 site in Daudi cells)
- SYK {P} -> CBL {P} + GAB2 {P}
- BLNK {P} -> VAV2 + (GRB2, SHC1, SOS1)
- BLNK {P} -> (PLCG1, PLCG2 {P}) (B cell receptor activation leads to the interaction of SH2 domain of Plcg2 with Blnk in DT40 B cells and the interaction is dependent on the phosphorylation of Tyr189 of BLNK.)
- BLNK {P} -> NCK1 {P}
- BLNK {P} -> MAP4K1 (BCR stimulation leads to tyrosine phosphorylation of MAP4K1 and its interaction to SH2 domain of BLNK in Murine WEHI231 B cells.)
- VAV2 -> CRK
- CRK -> TIEG2 (KLF11)
- CRK -> RAPGEF1 (Upon BCR activation, SH3 domain of Crk bind C3G in RAMOS human B lymphoma cells.)
- RAPGEF1 -> BRAF {P}
- MAP4K1 -> DAPP1 (BCR stimulation leads to the association of Bam32 with HPK1 in splenic B cells.)
- CBL {P} -> CRK + CRKL (Upon activation of BCR, Cbl is phosphorylated and binds to the SH2 domain of Crk in Ramos B cells.)
- CBL {P} -> (PIK3R1 {P}, PIK3R2 {P}, PIK3CG {P})
- FYN {P} -> SH3BP2 (3BP2 is tyrosine phosphorylated by Fyn following BCR aggregation on B lymphoma cells.)
- SH3BP2 -> VAV1 {P} (BCR activation induces the tyrosine phosphorylation of SH3BP2 (adaptor 3BP2) and Vav1 and enhanced Vav1 interaction with PRI domain of SH3BP2 in Daudi B cells.)
- PTPN18 -> TEC (BCR activation induces the dephosphorylation of TEC by PTPN18 in COS7 cells.)
- TEC -> TEC
- TEC -> (PLCG1, PLCG2 {P}) (TEC phosphorylates PLCG2 at the Tyr753, Tyr759 site upon BCR stimulation in XLA-1 B cells.)
- DAG -> RASGRP3 (dashed line)
- RASGRP3 -> HRAS {GTP} (dashed line)
- PTPN6 -> PI-4,5-P2 (promoted by (PIP5K1A, PIP5K1C, PIP5K1B); dashed line)
- PI-4,5-P2 -> IP3 + DAG (promoted by (PLCG1, PLCG2 {P}); dashed line)
- IP3 -> Ca2+ (dashed line)
- PTPN6 -> BLNK {P}
- RAC2 -> CDC42 (dashed line)
- CDC42 -> MAP2K6 {P} (dashed line)
- MAP2K6 {P} -> MAPK8 {P} + MAPK14 {P} (dashed line)
- CRKL -> TIEG2 (KLF11)
- CRKL -> RAPGEF1 (BCR stimulation leads to the association of Rapgef1 with CRKL in RAMOS B cells.)
- PLCG2 {P} is linked to PLCG1
- DAG -> PRKCB (dashed line)
- PRKCB -> CARD11
- PRKCB -> CHUK (PRKCB1 phosphorylates CHUK upon BCR stimulation in murine splenic B cells.)
- PRKCB -> IKBKB {P} (PRKCB1 phosphorylates IKBKB upon BCR stimulation in murine splenic B cells.)
- LAT2 -> VAV2
- LAT2 -> GAB1 {P}
- MALT1 -> MAP3K7 (dashed line)
- MAP3K7 -> CHUK (dashed line)
- Calmodulin -> Calcineurin (dashed line)
- Calcineurin -> NFATC2 (dashed line)
- PRKCD {P} -> RPS6KA1 {P} (dashed line)
- RPS6KA1 {P} -> RPS6KA1 (dashed line)
- RPS6KA1 -> CREB1 (RPS6KA1 phosphorylates CREB1 at the Ser133 site upon BCR stimulation in Bal17 B cells.)
- CREB1 drives transcription or translation of MEF2D RNA (this step -> MEF2C RNA (transcription/translation); BCR stimulation induces the upregulation of MEF2D)
- RAF1 {P} -> MAP2K1 {P}
- PIK3CG {P} -> PDPK1 {P} (dashed line)
- CAMK2A -> CAMK2A (dashed line)
- CAMK2A -> ETS1 (B cell activation induces the phosphorylation of ETS1.)
- IKBKG -> BIKBA (NFKBIA) {P}
- BIKBA (NFKBIA) {P} -> NFKB1 {P}
- MAP2K2 {P} -> MAPK1 {P}
- PDPK2 {P} -> AKT1 {P} (PDPK1 phosphorylates AKT1 at the Ser473 site upon stimulation of BCR in murine splenic B cells.)
- AKT1 {P} -> GSK3B + GSK3A + FOXO1
- NFATC3 -> NFATC2 (dashed line)
- MAPK14 {P} -> MAPK14 (dashed line)
- MAPK14 -> MAX + ATF2 (BCR activation induces the phosphorylation of MAX by MAPK14)
- MAPK9 {P} -> MAPK8 (dashed line)
- MAPK4 {P} -> MAPK1 (dashed line)
- REL {P} -> NFKB1 (dashed line)
- NFATC3 drives transcription or translation of IRF4 RNA (BCR stimulation induces the upregulation of IRF4 through NFAT pathway)
- MAPK4 -> BCL6 + MYC + ELK1
- MAPK9 -> JUN + ATF2 (MAPK8 phosphorylates JUN upon BCR stimulation in DT40 cells.)
- REL drives transcription or translation of E2F3 RNA (BCR stimulation leads to the upregulation of E2F3 through NFKB pathway.)
- ELK1 drives transcription or translation of ILF2 RNA (this step -> MYC RNA (transcription/translation); BCR stimulation induces the upregulation of ILF2 through ERK pathway)
- LYN -> LYN
- LYN -> SYK {P}
- LYN -> TEC
- LYN -> BTK (Upon stimulation of BCR receptor, LYN phosphorylates BTK at Tyr551 site in Ramos B and NIH 3T3 cells.)
- LYN -> CBL {P}
- BTK -> (PIP5K1A, PIP5K1C, PIP5K1B) (BTK associates with PIP5K's upon BCR activation in BCR stimulated Ramos, A20 and primary splenic B cells.)
- BTK -> GTF2I (Upon BCR stimulation BAP135 is associated with PH domain of BTK in Ramos and 293 cells.)
- BTK -> BTK
- BTK -> BLNK {P}
- BTK -> (PLCG1, PLCG2 {P})
- BTK -> PIK3AP1 (BTK phosphorylates PIK3AP1 upon BCR stimulation in mouse splenic B cells.)
- BTK -> PRKCB
- PIK3AP1 -> (PIK3R1 {P}, PIK3R2 {P}, PIK3CG {P})

Also drawn, without a connecting line: PTPRC

Members (97): CHUK, IKBKG, NFKB1, ILF2, E2F3, REL, RELA, RAF1, MAP3K7, MEF2D, IRF4, HRAS, CREB1, MEF2C, RAC2, HCLS1, CAMK2A, KLF11, SH3BP2, MAP2K6, VAV2, RASGRP3, NFATC2, PRKCD, BCL6, NCK1, INPP5D, GRB2, VAV1, RPS6KA1, MYC, MALT1, CD79B, NFATC3, SYK, BRAF, CRK, PLCG1, SHC1, AKT1, PTPRC, FOXO1, ELK1, PTPN6, GAB2, PIK3R1, PTPN11, MAPK4, PIK3R2, PIK3CG, PLCG2, GAB1, MAPK14, MAP2K2, LYN, PIK3AP1, ETS1, CD79A, GSK3A, CD19, LAT2, RAC1, RAPGEF1, CD81, GSK3B, MAX, BTK, CDC42, CBL, MAPK8, MAPK9, BLNK, BLK, PIP5K1A, PDPK1, TEC, CRKL, PTPN18, LCK, MAP2K1, FYN, MAPK1, JUN, PIP5K1C, PIP5K1B, PRKCB, BCL10, CARD11, IKBKB, GTF2I, NFKBIA, CD22, ATF2, SOS1, CR2, DAPP1, MAP4K1

This is the pathway: B cell receptor signaling pathway
Organism: Bos taurus. WikiPathways WP1025.
This pathway was inferred from Homo sapiens pathway WP23 with a 94.0% conversion rate.
Classified as: signaling pathway pertinent to immunity; B cell receptor signaling pathway; B cell

The functional B-cell receptor is a multi-protein complex consisting of an antigen binding subunit and a signaling subunit. The antigen binding subunit is the membrane bound immunoglobulin and the signaling subunit consists of the Igα and Igβ proteins, which are covalently bound to each other. Both Igα and Igβ proteins have an immunoreceptor tyrosine -based activation motif (ITAM) each in its cytoplasmic region, which is responsible for the initiation and propagation of signaling. Antigen binding to the immunoglubulin results in the aggregation of both the immunoglobulin and the Igα/β subunits. This results in the phosphorylation of the tyrosine residues in the ITAM motif of the Igα/β subunits by the src-family of protein tyrosine kinases Lyn and Syk. The Src family kinases are initially in the proximity of the BCR as a result of membrane anchoring by virtue of its their acetylation. The N-terminal region of the kinases can also interact with the non-phosphorylated ITAMs of Igα. This association is further enhanced upon BCR engagement as a result of accumulation in BCR containing lipid rafts and SH2 domain mediated binding to the phosphorylated tyrosine residues in ITAMs. This increased association helps in amplifying the BCR mediated signaling. Doubly phosphorylated Igα/β ITAMs are necessary for efficient recruitment of Syk and its activation. Activated Syk then phsophorylates the adapter molecule B cell linker protein (BLNK), which acts as molecular scaffold for the recruitment of multiple effectors and hence the propagation of multiple signaling pathways. BLNK binds to Btk and PLCγ2 which results in optimal phosphorylation and activation of PLC. This is an important mechanism which links BCR to Ca2+ signaling. Apart from the PLC mediated Ca2+ signaling, BCR triggering also results in the the activaion of phosphatidylinositol-3 kinase (PI-3K). This activation takes place through the recruitment of p85 adaptor subunit of PI-3K to CD19 co-receptor, which is phosphorylated by Lyn on its cytoplasmic Y-X-X-M motif. Alternatively, PI-3K can be recruited to the plasma membrane by other adapter molecules including PIK3AP, CBL or GAB1/2. PI-3K catalyzes the phosphorylation of phosphatidylinositol 4,5-bisphosphate to phosphatidyl inositol 3,4,5-bisphosphate. Akt, a serine threonine kinase, is recruited to the plasma membrane by virtue of its N-terminal PH-domain where it is activated by conformational changes and phosphorylation. Activated Akt phosphorylates several substrates resulting in diverse physiological consequences: Forkhead transcription factors - resulting in its degradation and hence inhibition of expression of pro-apoptotic genes, glycogen synthase kinase-3 GSK3 -leading to its inhibition and hence regulation of cell-cycle. The tanscription factor NF-kappaB is also found to be activated in BCR signaling in a Btk, PI-3K and PKC dependent manner. 
BCR engagement can also result in the association of GRB2/SOS complex with either SHC or BLNK, which results in the activation of the Ras/Raf/MEK/ERK signaling cascade. This cascade leads to the activation of transcription factors including ELK and MYC. BCR activation also results in the activation of JNKs and p38MAPK.


Please access this pathway at NetSlim database.

If you use this pathway, please cite the following paper:
Kandasamy, K., Mohan, S. S., Raju, R., Keerthikumar, S., Kumar, G. S. S., Venugopal, A. K., Telikicherla, D., Navarro, J. D., Mathivanan, S., Pecquet, C., Gollapudi, S. K., Tattikota, S. G., Mohan, S., Padhukasahasram, H., Subbannayya, Y., Goel, R., Jacob, H. K. C., Zhong, J., Sekhar, R., Nanjappa, V., Balakrishnan, L., Subbaiah, R., Ramachandra, Y. L., Rahiman, B. A., Prasad, T. S. K., Lin, J., Houtman, J. C. D., Desiderio, S., Renauld, J., Constantinescu, S. N., Ohara, O., Hirano, T., Kubo, M., Singh, S., Khatri, P., Draghici, S., Bader, G. D., Sander, C., Leonard, W. J. and Pandey, A. (2010). NetPath: A public resource of curated signal transduction pathways.  Genome Biology . 11:R3.

Diagram labels: Label; B Cell Receptor Signaling Pathway; Co-stimulatory regulation; LEGEND; Protein; mRNA; Enzyme Complex; Protein - protein dissociation; Leads to through unknown mechanism; Negative regulation of gene expression; Auto catalysis; Demethylation; Palmitoylation; Proteolytic cleavage; Induced catalysis; Induced activation; Small molecule; Molecule; Translocation; Plasma membrane; Cytoplasm; Extracellular; Endosome; Endoplasmic reticulum; Golgi apparatus; Mitochondrion; Nucleus; Mol. Association; Direct. Phospho; Direct. Ubiquit; Direct. Inhibit; Transcript regulat; Direct sumoylat; Direct dephospho; Direct deubiquit; Enzyme complex
References:
- Kandasamy K et al. (2010) NetPath: a public resource of curated signal transduction pathways. Genome Biol. PMID 20067622